Regulon: CNAG_04864 regulon (part 1 of 2)
Species: Cryptococcus neoformans H99
Database: YEASTRACT+
Systematic name: CNAG_04864
Product: iron regulator 1
Targets: 2629 genes: 0 with DNA binding evidence, 2629 with expression evidence, 0 with both
Sign: positive means that the factor raises the gene's expression

RNA-seq analysis - WT vs TF Deletion (indirect evidence; PMID 22174677). Strain KN99. Condition: Cells cultured overnight in YPD liquid medium (1% yeast extract, 2% peptone, 2% glucose) at 30°C with shaking (230 rpm). Then shifted to capsule non-inducing condition — DMEM, 30°C, room air for 90 min. Genes positively regulated (746):
CNAG_00003, CNAG_00007, CNAG_00009, CNAG_00010, CNAG_00019, CNAG_00023, CNAG_00026, CNAG_00062, CNAG_00063, CNAG_00065, CNAG_00068, CNAG_07947, CNAG_00077, CNAG_00079, CNAG_00084, CNAG_00086, CNAG_00099, CNAG_00109, CNAG_00121, CNAG_00126, CNAG_00136, CNAG_00143, CNAG_00146, CNAG_00147, CNAG_00150,
CNAG_00164, CNAG_00172, CNAG_00192, CNAG_07318, CNAG_07321, CNAG_07333, CNAG_00237, CNAG_00238, CNAG_00240, CNAG_00257, CNAG_00258, CNAG_00260, CNAG_00272, CNAG_00283, CNAG_00290, CNAG_00293, CNAG_00299, CNAG_00300, CNAG_00301, CNAG_00302, CNAG_00314, CNAG_00332, CNAG_00344, CNAG_00345, CNAG_00347,
CNAG_07356, CNAG_00372, CNAG_00373, CNAG_00383, CNAG_00388, CNAG_00411, CNAG_00417, CNAG_00422, CNAG_00457, CNAG_00460, CNAG_00464, CNAG_07364, CNAG_00506, CNAG_00514, CNAG_00531, CNAG_00533, CNAG_00547, CNAG_00551, CNAG_00556, CNAG_00558, CNAG_00600, CNAG_00601, CNAG_00604, CNAG_00605, CNAG_00619,
CNAG_00625, CNAG_07377, CNAG_00633, CNAG_00634, CNAG_00635, CNAG_00644, CNAG_00667, CNAG_00670, CNAG_00681, CNAG_00682, CNAG_00687, CNAG_00697, CNAG_00698, CNAG_00702, CNAG_00706, CNAG_00718, CNAG_00721, CNAG_00741, CNAG_00742, CNAG_00746, CNAG_00747, CNAG_00749, CNAG_00760, CNAG_00766, CNAG_00770,
CNAG_00787, CNAG_00791, CNAG_00792, CNAG_00799, CNAG_00806, CNAG_00810, CNAG_00812, CNAG_00837, CNAG_06793, CNAG_06778, CNAG_06775, CNAG_06774, CNAG_06770, CNAG_06767, CNAG_06765, CNAG_06764, CNAG_06762, CNAG_06753, CNAG_06746, CNAG_06744, CNAG_06730, CNAG_06729, CNAG_06728, CNAG_06725, CNAG_06713,
CNAG_06708, CNAG_03599, CNAG_03600, CNAG_03603, CNAG_03613, CNAG_03624, CNAG_03625, CNAG_03627, CNAG_03629, CNAG_03634, CNAG_03655, CNAG_03657, CNAG_03659, CNAG_03671, CNAG_03682, CNAG_03684, CNAG_07473, CNAG_03699, CNAG_03700, CNAG_03706, CNAG_03723, CNAG_03726, CNAG_03742, CNAG_03759, CNAG_03767,
CNAG_03772, CNAG_07965, CNAG_03781, CNAG_03806, CNAG_03807, CNAG_03821, CNAG_03827, CNAG_03836, CNAG_03846, CNAG_03855, CNAG_03856, CNAG_03859, CNAG_03861, CNAG_03884, CNAG_03888, CNAG_03894, CNAG_03907, CNAG_03917, CNAG_03920, CNAG_03923, CNAG_03935, CNAG_03940, CNAG_03950, CNAG_03957, CNAG_03962,
CNAG_07488, CNAG_04005, CNAG_04018, CNAG_04033, CNAG_04051, CNAG_04078, CNAG_04079, CNAG_04098, CNAG_03076, CNAG_03075, CNAG_03063, CNAG_03057, CNAG_03046, CNAG_03043, CNAG_03023, CNAG_03018, CNAG_03003, CNAG_02997, CNAG_02977, CNAG_02963, CNAG_02962, CNAG_02961, CNAG_07509, CNAG_02948, CNAG_02938,
CNAG_02936, CNAG_02930, CNAG_02929, CNAG_02921, CNAG_02916, CNAG_07513, CNAG_02902, CNAG_02896, CNAG_02891, CNAG_07514, CNAG_02886, CNAG_02869, CNAG_02866, CNAG_02860, CNAG_02858, CNAG_02856, CNAG_02855, CNAG_02850, CNAG_02847, CNAG_02845, CNAG_02829, CNAG_02828, CNAG_02822, CNAG_02816, CNAG_02798,
CNAG_02797, CNAG_02790, CNAG_02777, CNAG_02773, CNAG_02769, CNAG_02749, CNAG_02726, CNAG_02713, CNAG_02699, CNAG_02686, CNAG_02685, CNAG_02675, CNAG_02654, CNAG_07162, CNAG_07540, CNAG_07552, CNAG_07553, CNAG_07108, CNAG_07970, CNAG_07570, CNAG_02574, CNAG_02563, CNAG_06900, CNAG_06902, CNAG_06914,
CNAG_06916, CNAG_06917, CNAG_04950, CNAG_04962, CNAG_04969, CNAG_05011, CNAG_05028, CNAG_05029, CNAG_05033, CNAG_05038, CNAG_07805, CNAG_05075, CNAG_05078, CNAG_05079, CNAG_05100, CNAG_05102, CNAG_05136, CNAG_05137, CNAG_05141, CNAG_05149, CNAG_05150, CNAG_05153, CNAG_05166, CNAG_05172, CNAG_05176,
CNAG_05180, CNAG_05181, CNAG_05182, CNAG_05189, CNAG_05190, CNAG_05193, CNAG_05235, CNAG_05244, CNAG_05274, CNAG_05277, CNAG_05315, CNAG_07400, CNAG_06837, CNAG_06813, CNAG_06980, CNAG_07411, CNAG_01439, CNAG_01438, CNAG_01435, CNAG_07415, CNAG_01428, CNAG_01421, CNAG_01405, CNAG_01401, CNAG_01395,
CNAG_01392, CNAG_01391, CNAG_01361, CNAG_01354, CNAG_01339, CNAG_01335, CNAG_01315, CNAG_07426, CNAG_07427, CNAG_01310, CNAG_01293, CNAG_01282, CNAG_01277, CNAG_01274, CNAG_01270, CNAG_01263, CNAG_06948, CNAG_01251, CNAG_01250, CNAG_01235, CNAG_01232, CNAG_01195, CNAG_01189, CNAG_01188, CNAG_01181,
CNAG_01179, CNAG_01173, CNAG_01172, CNAG_01168, CNAG_01167, CNAG_01165, CNAG_01164, CNAG_01155, CNAG_01153, CNAG_01150, CNAG_01149, CNAG_01143, CNAG_01126, CNAG_01123, CNAG_01120, CNAG_01119, CNAG_01107, CNAG_01101, CNAG_01092, CNAG_01091, CNAG_01088, CNAG_01072, CNAG_01063, CNAG_01053, CNAG_01051,
CNAG_01021, CNAG_01008, CNAG_01003, CNAG_01000, CNAG_00998, CNAG_00994, CNAG_00990, CNAG_00988, CNAG_00986, CNAG_00940, CNAG_00906, CNAG_00897, CNAG_00879, CNAG_00876, CNAG_02547, CNAG_02545, CNAG_02541, CNAG_02498, CNAG_02491, CNAG_02473, CNAG_07627, CNAG_02454, CNAG_02453, CNAG_02432, CNAG_02426,
CNAG_02424, CNAG_02421, CNAG_02416, CNAG_07631, CNAG_02399, CNAG_02393, CNAG_02385, CNAG_02377, CNAG_02341, CNAG_07988, CNAG_02327, CNAG_02286, CNAG_02281, CNAG_07635, CNAG_07636, CNAG_02270, CNAG_02234, CNAG_02233, CNAG_02218, CNAG_02208, CNAG_02202, CNAG_02199, CNAG_02197, CNAG_02196, CNAG_02195,
CNAG_02189, CNAG_02180, CNAG_02178, CNAG_02175, CNAG_02172, CNAG_02166, CNAG_02161, CNAG_02144, CNAG_02139, CNAG_02138, CNAG_02133, CNAG_02106, CNAG_02095, CNAG_02084, CNAG_02076, CNAG_02064, CNAG_02055, CNAG_02051, CNAG_02044, CNAG_02030, CNAG_06535, CNAG_06541, CNAG_06545, CNAG_06564, CNAG_06567,
CNAG_06568, CNAG_06573, CNAG_06578, CNAG_06599, CNAG_06608, CNAG_06611, CNAG_06635, CNAG_06638, CNAG_06646, CNAG_06663, CNAG_06679, CNAG_06690, CNAG_06692, CNAG_06694, CNAG_06697, CNAG_05674, CNAG_05701, CNAG_05703, CNAG_05721, CNAG_05722, CNAG_05759, CNAG_05767, CNAG_05775, CNAG_05788, CNAG_05794,
CNAG_07675, CNAG_05804, CNAG_05809, CNAG_05825, CNAG_05829, CNAG_07681, CNAG_05895, CNAG_05900, CNAG_05904, CNAG_05908, CNAG_07686, CNAG_07690, CNAG_07693, CNAG_07694, CNAG_05963, CNAG_05977, CNAG_05978, CNAG_05980, CNAG_07710, CNAG_03099, CNAG_03100, CNAG_03106, CNAG_03110, CNAG_03148, CNAG_03171,
CNAG_03183, CNAG_03188, CNAG_03190, CNAG_07717, CNAG_03204, CNAG_03212, CNAG_03240, CNAG_03249, CNAG_03263, CNAG_03264, CNAG_03266, CNAG_03270, CNAG_03273, CNAG_03285, CNAG_03286, CNAG_03291, CNAG_03295, CNAG_03297, CNAG_03299, CNAG_03308, CNAG_03322, CNAG_03323, CNAG_03326, CNAG_03328, CNAG_03331,
CNAG_03341, CNAG_03346, CNAG_07724, CNAG_03355, CNAG_03359, CNAG_03362, CNAG_03368, CNAG_03369, CNAG_03370, CNAG_03375, CNAG_03385, CNAG_03388, CNAG_03389, CNAG_03397, CNAG_03405, CNAG_03406, CNAG_03409, CNAG_03412, CNAG_03413, CNAG_03416, CNAG_03418, CNAG_03433, CNAG_03434, CNAG_03442, CNAG_03447,
CNAG_03457, CNAG_03459, CNAG_07735, CNAG_03484, CNAG_03503, CNAG_03528, CNAG_03540, CNAG_03542, CNAG_03554, CNAG_03582, CNAG_06967, CNAG_04119, CNAG_04147, CNAG_04190, CNAG_04213, CNAG_04261, CNAG_04278, CNAG_04307, CNAG_04320, CNAG_04356, CNAG_04508, CNAG_04515, CNAG_04517, CNAG_04528, CNAG_04906,
CNAG_04904, CNAG_04901, CNAG_04879, CNAG_04851, CNAG_04847, CNAG_04832, CNAG_04825, CNAG_04822, CNAG_04807, CNAG_04798, CNAG_04783, CNAG_04763, CNAG_04756, CNAG_04743, CNAG_04742, CNAG_04725, CNAG_04721, CNAG_04708, CNAG_04702, CNAG_04692, CNAG_04684, CNAG_04682, CNAG_04678, CNAG_04662, CNAG_04652,
CNAG_04648, CNAG_04642, CNAG_04629, CNAG_04597, CNAG_04585, CNAG_07863, CNAG_04571, CNAG_01474, CNAG_01475, CNAG_01476, CNAG_01477, CNAG_01485, CNAG_01496, CNAG_01497, CNAG_01498, CNAG_01499, CNAG_01500, CNAG_01501, CNAG_01502, CNAG_01523, CNAG_01536, CNAG_01540, CNAG_01547, CNAG_01562, CNAG_01563,
CNAG_01573, CNAG_01580, CNAG_01591, CNAG_01613, CNAG_01628, CNAG_01639, CNAG_01640, CNAG_01652, CNAG_01660, CNAG_01664, CNAG_01673, CNAG_01707, CNAG_01710, CNAG_01722, CNAG_01726, CNAG_01727, CNAG_01730, CNAG_01731, CNAG_01740, CNAG_01744, CNAG_07599, CNAG_01750, CNAG_01768, CNAG_07605, CNAG_01789,
CNAG_01794, CNAG_01807, CNAG_01810, CNAG_01813, CNAG_01814, CNAG_01819, CNAG_01820, CNAG_01833, CNAG_01841, CNAG_01854, CNAG_01863, CNAG_01864, CNAG_01868, CNAG_01881, CNAG_01884, CNAG_01902, CNAG_01906, CNAG_01916, CNAG_01946, CNAG_01951, CNAG_01957, CNAG_01958, CNAG_01961, CNAG_01973, CNAG_01981,
CNAG_01984, CNAG_01988, CNAG_02007, CNAG_02010, CNAG_02011, CNAG_06000, CNAG_06012, CNAG_06061, CNAG_06068, CNAG_06081, CNAG_06087, CNAG_06088, CNAG_06092, CNAG_06096, CNAG_06097, CNAG_06104, CNAG_06105, CNAG_06114, CNAG_06130, CNAG_06133, CNAG_06141, CNAG_06142, CNAG_06150, CNAG_06174, CNAG_06175,
CNAG_06182, CNAG_06199, CNAG_06220, CNAG_06223, CNAG_06227, CNAG_06231, CNAG_06249, CNAG_06250, CNAG_06265, CNAG_06267, CNAG_07926, CNAG_06272, CNAG_06278, CNAG_06283, CNAG_06313, CNAG_06325, CNAG_06328, CNAG_06346, CNAG_06347, CNAG_06350, CNAG_06351, CNAG_06352, CNAG_06378, CNAG_06400, CNAG_06406,
CNAG_06407, CNAG_07937, CNAG_07938, CNAG_06434, CNAG_06446, CNAG_06447, CNAG_06448, CNAG_06468, CNAG_06486, CNAG_06501, CNAG_06508, CNAG_05353, CNAG_08022, CNAG_05372, CNAG_05374, CNAG_05375, CNAG_05387, CNAG_05393, CNAG_05411, CNAG_05416, CNAG_05430, CNAG_05431, CNAG_05435, CNAG_05440, CNAG_05459,
CNAG_05465, CNAG_05468, CNAG_07878, CNAG_07880, CNAG_05480, CNAG_05487, CNAG_05498, CNAG_05541, CNAG_05551, CNAG_05552, CNAG_05571, CNAG_05591, CNAG_05615, CNAG_08029, CNAG_05626, CNAG_05635, CNAG_05637, CNAG_05639, CNAG_05650, CNAG_05655, CNAG_05662

RNA-seq analysis - WT vs TF Deletion (indirect evidence; PMID 22174677). Strain KN99. Condition: Capsule: Cells cultured overnight in YPD liquid medium (1% yeast extract, 2% peptone, 2% glucose) at 30°C with shaking (230 rpm). Then shifted to capsule-inducing condition — DMEM, 37°C, 5% CO2 for 90 min. Genes positively regulated (911):
CNAG_00007, CNAG_00009, CNAG_00010, CNAG_00021, CNAG_00026, CNAG_00031, CNAG_00063, CNAG_00065, CNAG_00068, CNAG_00077, CNAG_00078, CNAG_00086, CNAG_00094, CNAG_00095, CNAG_00097, CNAG_00099, CNAG_00109, CNAG_07311, CNAG_00117, CNAG_00126, CNAG_00127, CNAG_00129, CNAG_00145, CNAG_00150, CNAG_00164,
CNAG_00172, CNAG_00178, CNAG_00183, CNAG_00191, CNAG_00192, CNAG_07318, CNAG_07321, CNAG_07332, CNAG_07333, CNAG_07334, CNAG_00238, CNAG_00240, CNAG_00250, CNAG_00258, CNAG_00272, CNAG_00290, CNAG_00293, CNAG_07349, CNAG_00299, CNAG_00302, CNAG_00310, CNAG_07351, CNAG_00332, CNAG_00333, CNAG_00343,
CNAG_00345, CNAG_00347, CNAG_00354, CNAG_00359, CNAG_00361, CNAG_00372, CNAG_00373, CNAG_00383, CNAG_00384, CNAG_00392, CNAG_00422, CNAG_00428, CNAG_00464, CNAG_07364, CNAG_00504, CNAG_00506, CNAG_00512, CNAG_00514, CNAG_07953, CNAG_00527, CNAG_00535, CNAG_00547, CNAG_00569, CNAG_00590, CNAG_00598,
CNAG_00599, CNAG_00600, CNAG_00601, CNAG_00602, CNAG_00608, CNAG_07374, CNAG_00625, CNAG_07377, CNAG_00633, CNAG_00635, CNAG_00641, CNAG_00645, CNAG_00659, CNAG_00660, CNAG_00670, CNAG_00680, CNAG_00681, CNAG_00687, CNAG_00697, CNAG_00698, CNAG_00701, CNAG_00702, CNAG_00706, CNAG_00718, CNAG_00737,
CNAG_00738, CNAG_00746, CNAG_00747, CNAG_00749, CNAG_00755, CNAG_00764, CNAG_00770, CNAG_00775, CNAG_00784, CNAG_00791, CNAG_00792, CNAG_00812, CNAG_00822, CNAG_00831, CNAG_00837, CNAG_06793, CNAG_06779, CNAG_06778, CNAG_06774, CNAG_06764, CNAG_06763, CNAG_06762, CNAG_06752, CNAG_06748, CNAG_06744,
CNAG_06741, CNAG_06739, CNAG_06730, CNAG_06729, CNAG_06728, CNAG_06725, CNAG_07464, CNAG_07465, CNAG_06711, CNAG_06708, CNAG_06707, CNAG_06706, CNAG_06705, CNAG_03599, CNAG_07964, CNAG_03620, CNAG_03622, CNAG_03624, CNAG_03625, CNAG_03633, CNAG_03641, CNAG_03655, CNAG_03657, CNAG_03658, CNAG_03671,
CNAG_03675, CNAG_03684, CNAG_03699, CNAG_03700, CNAG_03702, CNAG_03706, CNAG_03714, CNAG_03723, CNAG_03724, CNAG_03732, CNAG_03735, CNAG_03756, CNAG_03762, CNAG_03767, CNAG_03772, CNAG_03781, CNAG_03836, CNAG_03848, CNAG_03852, CNAG_03855, CNAG_03856, CNAG_03859, CNAG_03861, CNAG_03866, CNAG_03878,
CNAG_03884, CNAG_03888, CNAG_03890, CNAG_03894, CNAG_03907, CNAG_03917, CNAG_03919, CNAG_03923, CNAG_03928, CNAG_03929, CNAG_03931, CNAG_03940, CNAG_03950, CNAG_03961, CNAG_03962, CNAG_07488, CNAG_03975, CNAG_03989, CNAG_03993, CNAG_04005, CNAG_04010, CNAG_04018, CNAG_04048, CNAG_04049, CNAG_04051,
CNAG_04052, CNAG_07491, CNAG_04073, CNAG_07494, CNAG_04079, CNAG_04095, CNAG_04098, CNAG_06963, CNAG_03078, CNAG_03064, CNAG_03063, CNAG_03052, CNAG_03048, CNAG_03046, CNAG_03033, CNAG_03023, CNAG_03018, CNAG_03003, CNAG_02997, CNAG_02983, CNAG_02980, CNAG_02963, CNAG_02962, CNAG_02961, CNAG_02951,
CNAG_02937, CNAG_02936, CNAG_02931, CNAG_02930, CNAG_02925, CNAG_02922, CNAG_02921, CNAG_02917, CNAG_02897, CNAG_02896, CNAG_02891, CNAG_02886, CNAG_02885, CNAG_02882, CNAG_02869, CNAG_02860, CNAG_02855, CNAG_02854, CNAG_02850, CNAG_02845, CNAG_02829, CNAG_02823, CNAG_02816, CNAG_02800, CNAG_02799,
CNAG_02798, CNAG_02797, CNAG_02785, CNAG_02781, CNAG_02777, CNAG_02775, CNAG_02773, CNAG_02769, CNAG_02762, CNAG_02749, CNAG_02747, CNAG_02726, CNAG_02720, CNAG_02718, CNAG_02713, CNAG_02705, CNAG_02703, CNAG_02702, CNAG_02685, CNAG_02675, CNAG_02657, CNAG_02654, CNAG_07535, CNAG_07536, CNAG_07162,
CNAG_07540, CNAG_07552, CNAG_07554, CNAG_07566, CNAG_02600, CNAG_02589, CNAG_02578, CNAG_02574, CNAG_02563, CNAG_06902, CNAG_06914, CNAG_06916, CNAG_06917, CNAG_06929, CNAG_07582, CNAG_06931, CNAG_04936, CNAG_07796, CNAG_04943, CNAG_04957, CNAG_04962, CNAG_04969, CNAG_04997, CNAG_05028, CNAG_05029,
CNAG_05033, CNAG_05034, CNAG_05043, CNAG_07805, CNAG_05049, CNAG_05050, CNAG_05053, CNAG_05075, CNAG_05079, CNAG_05100, CNAG_05101, CNAG_05102, CNAG_05111, CNAG_05123, CNAG_05124, CNAG_05136, CNAG_05137, CNAG_05141, CNAG_05149, CNAG_05150, CNAG_05153, CNAG_05161, CNAG_05166, CNAG_07818, CNAG_05176,
CNAG_05182, CNAG_05189, CNAG_05190, CNAG_05191, CNAG_05194, CNAG_05228, CNAG_05240, CNAG_05242, CNAG_05248, CNAG_05254, CNAG_05270, CNAG_05272, CNAG_05274, CNAG_05276, CNAG_05301, CNAG_06864, CNAG_06860, CNAG_07978, CNAG_07400, CNAG_07403, CNAG_06837, CNAG_06813, CNAG_06807, CNAG_07004, CNAG_07015,
CNAG_07411, CNAG_01454, CNAG_07413, CNAG_01441, CNAG_01438, CNAG_07415, CNAG_01432, CNAG_01431, CNAG_01430, CNAG_01416, CNAG_01411, CNAG_07418, CNAG_01405, CNAG_01395, CNAG_01390, CNAG_01388, CNAG_01377, CNAG_01370, CNAG_01364, CNAG_01363, CNAG_01354, CNAG_01353, CNAG_01339, CNAG_01335, CNAG_01330,
CNAG_07980, CNAG_01325, CNAG_01317, CNAG_01316, CNAG_07427, CNAG_01310, CNAG_01305, CNAG_01304, CNAG_01293, CNAG_01283, CNAG_01282, CNAG_01277, CNAG_01274, CNAG_01273, CNAG_01270, CNAG_01264, CNAG_01263, CNAG_06946, CNAG_06947, CNAG_06948, CNAG_06949, CNAG_01250, CNAG_01248, CNAG_01245, CNAG_01235,
CNAG_01233, CNAG_01202, CNAG_01189, CNAG_01188, CNAG_07437, CNAG_01172, CNAG_01168, CNAG_01167, CNAG_01153, CNAG_01149, CNAG_01146, CNAG_01143, CNAG_01140, CNAG_01134, CNAG_01126, CNAG_01120, CNAG_01119, CNAG_01109, CNAG_01107, CNAG_01106, CNAG_01104, CNAG_01101, CNAG_01099, CNAG_01092, CNAG_01091,
CNAG_01063, CNAG_01053, CNAG_01051, CNAG_01026, CNAG_01024, CNAG_01020, CNAG_01017, CNAG_01013, CNAG_00996, CNAG_00991, CNAG_00968, CNAG_00940, CNAG_00919, CNAG_00906, CNAG_00899, CNAG_00890, CNAG_00884, CNAG_00883, CNAG_00876, CNAG_07458, CNAG_00862, CNAG_02547, CNAG_02545, CNAG_02541, CNAG_02516,
CNAG_07622, CNAG_02495, CNAG_02491, CNAG_02481, CNAG_02480, CNAG_07627, CNAG_02454, CNAG_02437, CNAG_02434, CNAG_02432, CNAG_02424, CNAG_07631, CNAG_02393, CNAG_02386, CNAG_02385, CNAG_02384, CNAG_02383, CNAG_02382, CNAG_07985, CNAG_02377, CNAG_02374, CNAG_02368, CNAG_02366, CNAG_02353, CNAG_02341,
CNAG_02328, CNAG_02327, CNAG_02326, CNAG_02323, CNAG_02322, CNAG_02291, CNAG_02286, CNAG_07635, CNAG_07636, CNAG_02270, CNAG_02268, CNAG_02223, CNAG_02218, CNAG_02209, CNAG_02208, CNAG_02202, CNAG_02198, CNAG_02197, CNAG_02196, CNAG_02195, CNAG_02193, CNAG_02185, CNAG_02178, CNAG_02163, CNAG_02161,
CNAG_02154, CNAG_02153, CNAG_02138, CNAG_02134, CNAG_02128, CNAG_02127, CNAG_02106, CNAG_02105, CNAG_02088, CNAG_02084, CNAG_02081, CNAG_02076, CNAG_02068, CNAG_02061, CNAG_02055, CNAG_02044, CNAG_02036, CNAG_02024, CNAG_02020, CNAG_06535, CNAG_06545, CNAG_06548, CNAG_06563, CNAG_06564, CNAG_06567,
CNAG_06568, CNAG_06573, CNAG_06588, CNAG_06599, CNAG_06607, CNAG_06608, CNAG_06611, CNAG_07664, CNAG_06621, CNAG_06624, CNAG_06631, CNAG_06634, CNAG_06641, CNAG_06656, CNAG_06673, CNAG_06674, CNAG_06675, CNAG_06678, CNAG_06687, CNAG_06690, CNAG_06697, CNAG_05674, CNAG_05695, CNAG_05703, CNAG_05742,
CNAG_05748, CNAG_05751, CNAG_05757, CNAG_05759, CNAG_05767, CNAG_05775, CNAG_05789, CNAG_05794, CNAG_05795, CNAG_07675, CNAG_05797, CNAG_05804, CNAG_05825, CNAG_05829, CNAG_05830, CNAG_05867, CNAG_05868, CNAG_05870, CNAG_07680, CNAG_07681, CNAG_05894, CNAG_05895, CNAG_05896, CNAG_05900, CNAG_05905,
CNAG_05925, CNAG_05927, CNAG_05928, CNAG_07686, CNAG_07690, CNAG_07699, CNAG_07702, CNAG_05968, CNAG_05969, CNAG_05975, CNAG_05978, CNAG_05980, CNAG_07707, CNAG_03092, CNAG_07710, CNAG_03099, CNAG_03100, CNAG_03106, CNAG_03116, CNAG_03121, CNAG_03128, CNAG_03129, CNAG_03148, CNAG_03188, CNAG_03189,
CNAG_03190, CNAG_03204, CNAG_03212, CNAG_03237, CNAG_03249, CNAG_03263, CNAG_03266, CNAG_03270, CNAG_03273, CNAG_03286, CNAG_03291, CNAG_03295, CNAG_03296, CNAG_03297, CNAG_03299, CNAG_03302, CNAG_03308, CNAG_03323, CNAG_03324, CNAG_03326, CNAG_03328, CNAG_03330, CNAG_03331, CNAG_03335, CNAG_03341,
CNAG_03342, CNAG_03346, CNAG_03357, CNAG_03361, CNAG_03362, CNAG_03367, CNAG_03368, CNAG_03375, CNAG_03382, CNAG_03390, CNAG_03397, CNAG_03405, CNAG_03406, CNAG_03413, CNAG_03416, CNAG_03418, CNAG_07732, CNAG_03434, CNAG_03440, CNAG_03442, CNAG_03447, CNAG_03458, CNAG_07735, CNAG_03484, CNAG_03487,
CNAG_03488, CNAG_03513, CNAG_03533, CNAG_03540, CNAG_03542, CNAG_03554, CNAG_07749, CNAG_03582, CNAG_03584, CNAG_03586, CNAG_03590, CNAG_03591, CNAG_06967, CNAG_04147, CNAG_04148, CNAG_04170, CNAG_04174, CNAG_04190, CNAG_04213, CNAG_04261, CNAG_04298, CNAG_04302, CNAG_04356, CNAG_04376, CNAG_04384,
CNAG_04449, CNAG_04451, CNAG_04488, CNAG_04515, CNAG_04516, CNAG_04528, CNAG_04906, CNAG_04905, CNAG_04904, CNAG_04867, CNAG_04852, CNAG_04847, CNAG_04844, CNAG_04836, CNAG_04835, CNAG_04832, CNAG_04831, CNAG_04825, CNAG_04822, CNAG_04802, CNAG_04800, CNAG_04788, CNAG_04783, CNAG_04782, CNAG_04770,
CNAG_04756, CNAG_04743, CNAG_04732, CNAG_04729, CNAG_04725, CNAG_04721, CNAG_04720, CNAG_04715, CNAG_04708, CNAG_04694, CNAG_04683, CNAG_04682, CNAG_04662, CNAG_04649, CNAG_04648, CNAG_04642, CNAG_04641, CNAG_04629, CNAG_04628, CNAG_04602, CNAG_04597, CNAG_04593, CNAG_04584, CNAG_04577, CNAG_04575,
CNAG_07863, CNAG_01474, CNAG_01475, CNAG_01476, CNAG_01477, CNAG_01497, CNAG_01498, CNAG_01509, CNAG_01510, CNAG_01523, CNAG_01536, CNAG_01547, CNAG_01550, CNAG_01551, CNAG_01562, CNAG_01563, CNAG_01564, CNAG_01566, CNAG_01573, CNAG_01580, CNAG_01624, CNAG_01625, CNAG_01639, CNAG_01641, CNAG_01649,
CNAG_01650, CNAG_01652, CNAG_01656, CNAG_01657, CNAG_01658, CNAG_01664, CNAG_01667, CNAG_01669, CNAG_01673, CNAG_01676, CNAG_01694, CNAG_01698, CNAG_01703, CNAG_01707, CNAG_01715, CNAG_01723, CNAG_01726, CNAG_01730, CNAG_01731, CNAG_01740, CNAG_07599, CNAG_01769, CNAG_07605, CNAG_01789, CNAG_01810,
CNAG_01812, CNAG_01813, CNAG_01814, CNAG_01818, CNAG_01819, CNAG_01824, CNAG_07609, CNAG_01833, CNAG_01844, CNAG_01854, CNAG_01864, CNAG_01875, CNAG_01881, CNAG_01885, CNAG_07612, CNAG_01898, CNAG_01902, CNAG_01915, CNAG_01916, CNAG_01928, CNAG_01940, CNAG_01946, CNAG_01950, CNAG_01958, CNAG_01959,
CNAG_01984, CNAG_02001, CNAG_02007, CNAG_02009, CNAG_05998, CNAG_06000, CNAG_06007, CNAG_06012, CNAG_06032, CNAG_06033, CNAG_06061, CNAG_06079, CNAG_06081, CNAG_06087, CNAG_06092, CNAG_06096, CNAG_06097, CNAG_06102, CNAG_06104, CNAG_06114, CNAG_06118, CNAG_06126, CNAG_06130, CNAG_06131, CNAG_06142,
CNAG_06148, CNAG_06166, CNAG_06182, CNAG_06183, CNAG_06188, CNAG_06199, CNAG_06206, CNAG_06217, CNAG_06227, CNAG_06231, CNAG_06250, CNAG_07926, CNAG_06278, CNAG_06280, CNAG_06283, CNAG_06308, CNAG_06319, CNAG_06324, CNAG_06325, CNAG_06328, CNAG_06346, CNAG_06347, CNAG_06350, CNAG_06352, CNAG_06353,
CNAG_06362, CNAG_06387, CNAG_06406, CNAG_06421, CNAG_06422, CNAG_06425, CNAG_07937, CNAG_07938, CNAG_06447, CNAG_07941, CNAG_07942, CNAG_06468, CNAG_06486, CNAG_06492, CNAG_06517, CNAG_07869, CNAG_05351, CNAG_05352, CNAG_05353, CNAG_05354, CNAG_05360, CNAG_05366, CNAG_05372, CNAG_05374, CNAG_05401,
CNAG_05402, CNAG_05411, CNAG_05415, CNAG_05438, CNAG_05445, CNAG_05451, CNAG_05459, CNAG_05468, CNAG_07878, CNAG_05476, CNAG_05480, CNAG_05512, CNAG_05513, CNAG_05524, CNAG_05529, CNAG_05538, CNAG_05549, CNAG_05551, CNAG_05552, CNAG_05564, CNAG_05571, CNAG_05573, CNAG_05574, CNAG_05586, CNAG_05591,
CNAG_05603, CNAG_05606, CNAG_05609, CNAG_05621, CNAG_05626, CNAG_05627, CNAG_05637, CNAG_05655, CNAG_05657, CNAG_05660, CNAG_05662

RNA-seq analysis - WT vs TF Deletion (indirect evidence; PMID 22174677). Strain KN99. Condition: Capsule: Cells cultured overnight in YPD liquid medium (1% yeast extract, 2% peptone, 2% glucose) at 30°C with shaking (230 rpm). Then shifted to capsule-inducing condition — DMEM, 37°C, 5% CO2 for 90 min. Genes negatively regulated (1125):
CNAG_00015, CNAG_00018, CNAG_00036, CNAG_07308, CNAG_00051, CNAG_00052, CNAG_00053, CNAG_00054, CNAG_00073, CNAG_00074, CNAG_00075, CNAG_00088, CNAG_00091, CNAG_00093, CNAG_00100, CNAG_07309, CNAG_07310, CNAG_00123, CNAG_00130, CNAG_00134, CNAG_00156, CNAG_00161, CNAG_00162, CNAG_00163, CNAG_00180,
CNAG_00187, CNAG_07317, CNAG_07319, CNAG_07327, CNAG_07027, CNAG_07338, CNAG_07339, CNAG_00235, CNAG_00237, CNAG_00239, CNAG_07344, CNAG_00254, CNAG_00263, CNAG_00269, CNAG_00274, CNAG_00275, CNAG_00276, CNAG_00286, CNAG_00287, CNAG_07347, CNAG_00306, CNAG_00311, CNAG_00315, CNAG_00337, CNAG_00349,
CNAG_00352, CNAG_00360, CNAG_00374, CNAG_07358, CNAG_00400, CNAG_00401, CNAG_00414, CNAG_00421, CNAG_00433, CNAG_00445, CNAG_00451, CNAG_00453, CNAG_00454, CNAG_00462, CNAG_00465, CNAG_00470, CNAG_00474, CNAG_07361, CNAG_00485, CNAG_00491, CNAG_00503, CNAG_00508, CNAG_00515, CNAG_07365, CNAG_00519,
CNAG_00520, CNAG_00522, CNAG_00532, CNAG_00539, CNAG_00540, CNAG_00541, CNAG_00542, CNAG_07367, CNAG_00563, CNAG_00565, CNAG_00566, CNAG_00568, CNAG_00572, CNAG_00575, CNAG_00586, CNAG_00587, CNAG_00588, CNAG_00595, CNAG_00596, CNAG_00637, CNAG_00638, CNAG_00639, CNAG_00648, CNAG_00652, CNAG_00654,
CNAG_00661, CNAG_00662, CNAG_00663, CNAG_00668, CNAG_00691, CNAG_00692, CNAG_00719, CNAG_00732, CNAG_00735, CNAG_00736, CNAG_00745, CNAG_00765, CNAG_00768, CNAG_00800, CNAG_00802, CNAG_00813, CNAG_00814, CNAG_00815, CNAG_00816, CNAG_00832, CNAG_00834, CNAG_00840, CNAG_00844, CNAG_00850, CNAG_00851,
CNAG_07387, CNAG_07388, CNAG_07391, CNAG_00858, CNAG_06801, CNAG_06800, CNAG_06791, CNAG_06781, CNAG_06771, CNAG_06761, CNAG_06759, CNAG_06747, CNAG_06743, CNAG_07463, CNAG_06722, CNAG_06718, CNAG_07466, CNAG_03596, CNAG_03598, CNAG_03609, CNAG_03623, CNAG_03631, CNAG_03651, CNAG_03666, CNAG_03667,
CNAG_03668, CNAG_03672, CNAG_03685, CNAG_03686, CNAG_03689, CNAG_03695, CNAG_03696, CNAG_03698, CNAG_03713, CNAG_03722, CNAG_03728, CNAG_07476, CNAG_03738, CNAG_03746, CNAG_03764, CNAG_03765, CNAG_03771, CNAG_03777, CNAG_07481, CNAG_03794, CNAG_03805, CNAG_03823, CNAG_03824, CNAG_03833, CNAG_03837,
CNAG_03838, CNAG_03840, CNAG_03847, CNAG_03858, CNAG_03873, CNAG_03874, CNAG_03881, CNAG_03882, CNAG_03883, CNAG_03891, CNAG_03892, CNAG_03900, CNAG_03909, CNAG_03910, CNAG_03911, CNAG_03913, CNAG_03924, CNAG_03938, CNAG_03939, CNAG_03944, CNAG_03958, CNAG_03959, CNAG_03967, CNAG_03985, CNAG_03992,
